The influence of Notch and Wnt pathways in the oncogenesis and stemness maintenance of breast cancer cells in the absence of estrogen
Photobiomodulation of breast and cervical cancer stem cells using low-intensity laser irradiation. NE Kiro, et al. Tumour Biol. 2017 Jun;39(6):1010428317706913-1010428317706913. PMC5564223, F1

Proposed mechanism of the influence of Notch and Wnt pathways in the oncogenesis and stemness maintenance of breast cancer cells in the absence of estrogen. Following the estrogen inhibition by estrogen antagonist drugs, Notch pathway activation induces the expression of estrogen-responsive genes via the IKK-α cooperative chromatin recruitment of Notch-CSL-MAML1 transcriptional complex (NTC). NTC promotes the recruitment of transcriptional co-activator proteins such as p180 and p300 on the estrogen-responsive gene promoters resulting in the expression of the downstream Notch target genes including cyclin D1 and c-MYC, both involved in tumor formation, rapid progression, aggressiveness, and poor prognosis. E-cadherin inhibition as a consequence of Notch activation induces the accumulation of free β-catenin (β-catenin) proteins in the cytoplasm followed by their entry in the nucleus facilitated by Wnt pathway. Inside the nucleus, β-catenin binds to the TCF/LEF protein and acts as a transcriptional co-activator of the Wnt target gene c-MYC whose upregulation has been associated with the acquisition of mesenchymal characteristics by epithelial cells also known as the EMT.

Text mining of the figure suggests these Homo sapiens genes: NUMB, FOXA2, CCND1
